Pathway figure: Ingenuity pathway analysis of the TREM1 signaling pathway in the DH82 cell line treated with B
Paper: Identification of Dendritic Cell Maturation, TLR, and TREM1 Signaling Pathways in the Brucella canis Infected Canine Macrophage Cells, DH82, Through Transcriptomic Analysis. Woo Bin Park, et al. Front Vet Sci. 2021;8:619759. PMC8020338, F4
Automatic matches of the figure's words to Homo sapiens gene names (unchecked): TREM1, JAK2, IRAK1

Caption: Ingenuity pathway analysis of the TREM1 signaling pathway in the DH82 cell line treated with B. canis. (A) TREM1 signaling pathway in 24 h on coculture model, (B) TREM1 and TLR-associated pathway on TREM1 signaling pathway, (B) is enlarged from rectangle of (A) genes with upregulation are shown in red, and genes with downregulation are shown in green. Orange indicates the predicted activated genes, blue indicates the predicted inhibited genes, and an uncolored node indicates that the genes were not differentially expressed in this pathway. The IPAs were produced using QIAGEN's IPA (https://www.qiagenbioinformatics.com/products/ingenuity-pathway-analysis). Both the models have been identified in this pathway, particularly on the pathways of TREM1 signaling with association to TLR, increasing over time.
